# RAN
Organism: Homo sapiens

Complexes listed under this subunit:
- RAN, TNPO1 [PDB; PDB:1qbk]
- RCC1 x2, RAN x2 [PDB; PDB:1i2m]
- RAN x2, SIRT2 x2 [PDB; PDB:5fyq]
- RAN x2, NUP50 x2 [PDB; PDB:7mo0]
- XPO1, RAN [PDB; PDB:6tvo, PDB:7b51]
- XPO1, SNUPN, NUP214, RAN [PDB; PDB:5dis]
- RAN x2, TNPO3 x2 [PDB; PDB:4c0q, PDB:4ol0]
- HT_SC_Cluster107: RCC1, RAN, RANGRF, IBTK [Compleat]
- RAN x2 [PDB; PDB:5cit, PDB:5ciq, PDB:3gj0, PDB:5cj2, PDB:5ciw]
- KPNB1-RAN complex: RAN x2, KPNB1 x2 [CORUM, PDB; PMID 9323134; PDB:1ibr]
- TNPO2-RAN-NXF1 complex: TNPO2, RAN, NXF1 [CORUM, Compleat; PMID 12384575]
- Importin alpha-CAS-RanGTP complex: KPNA2, CSE1L, RAN [CORUM; PMID 9323134]
- RANBP1-RAN-KPNB1 complex: RANBP1, RAN, KPNB1 [CORUM, Compleat; PMID 10037787]
- Snurportin-CRM1-RanGTP complex: XPO1, SNUPN, RAN [CORUM, Compleat; PMID 10209022]
- IPO13-RAN-EIF1AX complex: IPO13 x3, EIF1AX, RAN x3 [CORUM, Compleat, PDB; PMID 11447110; PDB:3zjy]
- RANBP2 x2, RAN x2 [PDB; PDB:5clq, PDB:7mnx, PDB:7mnt, PDB:5cll, PDB:7mns, PDB:7mnq, PDB:7mnz, PDB:7mnu]